Protein: Nufip2 (nuclear FMR1 interacting protein 2)
Species: Mus musculus
Database: PhosphoSitePlus regulatory sites
Protein type: RNA processing; RNA-binding; Translation
UniProt: Q5F2E7

Modified sites with a known effect (1):
- S114 phosphorylation: ISLKSLSsDEATNPI | domain NUFIP2 | process: carcinogenesis, induced; translation, induced | PMID 33972660
